Reaction: Cholesterol + Palmitoleoyl-CoA <-> Coenzyme A + Cholesteryl palmitoleate (SABIO-RK)

Homo sapiens: sterol O-acyltransferase (EC 2.3.1.26), SOAT1 (P35610). Source: Structural basis for catalysis and substrate specificity of human ACAT1 (PMID 32433614).
  Palmitoleoyl-CoA + Cholesterol => Coenzyme A + Cholesteryl palmitoleate; rate law Michaelis-Menten; recombinant; 22 °C; concentration(Palmitoleoyl-CoA) 0 to 8e-05 M, concentration(Cholesterol) 0.012 M, Vmax 1.627e-06 ± 1.333e-07 mol s^-1 g^-1, Km(Palmitoleoyl-CoA) 2.06e-05 ± 4.8e-06 M, concentration(unknown compound) 0.06 mg/ml